TASOR (Homo sapiens): relations recorded in PhosphoSitePlus

TASOR has its phosphorylation controlled by CDK1 [PMID 18691976, 23186163, 25159151, 25850435, 36309692]; CDK2 [PMID 18691976, 23186163, 25159151, 25850435, 36309692].